Massachusetts Health Reform was Cost Saving for Individuals with New Venous Thromboembolism: A Cost-effectiveness Analysis
PMC4833580
